Propiomazine Drug Metabolism Action Pathway (SMP0143218, PW144886)

Organism: Homo sapiens
Category: Drug Action

Compounds and other labels in the diagram:
Propiomazine